SKA3
Type: protein
Organism: Homo sapiens
Identifier: Q8IX90
Protein name: Spindle and kinetochore-associated protein 3

Curated causal relations that act on it:
1. AURKB (Aurora kinase B) up-regulates the activity of SKA3 by phosphorylation at Ser159 (SPRSPQLsDFGLERY).
  Evidence (PMID 22371557; in vitro): Aurora B directly phosphorylated Ska1 and Ska3 in vitro, and expression of phosphomimetic mutants of Ska1 and Ska3 impaired Ska KT recruitment and formation of stable KT-MT fibers (K-fibers), disrupting mitotic progression. We propose that Aurora B phosphorylation antagonizes the interaction between the Ska complex and the KMN network, thereby controlling Ska recruitment to KTs and stabilization of KT-MT attachments.
2. CDK1 (Cyclin-dependent kinase 1) up-regulates the activity of SKA3 by phosphorylation at Thr358 (SYENLLRtPTPPEVT), Thr360 (ENLLRTPtPPEVTKI).
  Evidence (PMID 28479321; Homo sapiens): Cdk1 treatment further enhanced the binding of Ska3 2D to Ndc80, suggesting that phosphorylation of other Cdk1 sites in Ska3 further contributes to the Ndc80C-Ska3 interaction, although this contribution is not apparent in our kinetochore localization assay.We next purified the GST-Ndc80C Bonsai construct that lacks the loop region of Ndc80 as well as the coiled coil regions of Ndc80C [17]. Thus, Ska3 can be phosphorylated by Cdk1 on T358 and T360 sites in vitro.We next tested whether Ska3 was required for Ska1 or Ska2 localization.